5-phospho-alpha-D-ribose 1-diphosphate biosynthesis in Burkholderia mallei (strain SAVP1)

Class: Metabolic intermediate biosynthesis

Sub-pathway: 5-phospho-alpha-D-ribose 1-diphosphate from D-ribose 5-phosphate (route II)
Step 3 of 3: Ribose 1,5-bisphosphate phosphokinase PhnN, gene phnN (BMASAVP1_A0313), UniProt A1V0B1, EC 2.7.4.23
  alpha-D-ribose 1,5-bisphosphate + ATP = 5-phospho-alpha-D-ribose 1-diphosphate + ADP [RHEA:20109]
  Function: Catalyzes the phosphorylation of ribose 1,5-bisphosphate to 5-phospho-D-ribosyl alpha-1-diphosphate (PRPP).
  Evidence for the pathway: by sequence model
